Hi-Exos in relieving the senescence of NPCs and IDD
Exosomes derived from MSCs exposed to hypoxic and inflammatory environments slow intervertebral disc degeneration by alleviating the senescence of nucleus pulposus cells through epigenetic modifications. Yongzhao Zhao, et al. Bioact Mater. 2025 Jul;49(NA). PMC11979484, F9

Schematic diagram of Hi-Exos in relieving the senescence of NPCs and IDD. Hi-Exos was superior to Exos in relieving the senescence of NPCs and IDD for the increased epigenetic factor miR-221-3p level. In details, Hi-Exos transferred the miR-221-3p to the senescent NPCs to decrease the DDIT4 protein level in senescent NPCs, which further inhibited the activation of NF-κB signalling pathway to relieve the senescence of NPCs and repair the IDD

Automatic matches of the figure's words to Homo sapiens gene names (unchecked): AGO2, IL6, DDIT4
